Organism: Homo sapiens

Regulation collected from pathway and interaction resources:
Binding partners, no direction known: PPIH [HPRD, HuRI; PMID 11823439]

Intercellular roles and location: intracellular

Target: PRPF18
Identifier: Q99633
Protein name: Pre-mRNA-splicing factor 18